Coq8b (MGI:MGI:1924139)
Organism: Mus musculus
Type: Gene Ontology causal activity model

Other statements:
- Coq8b (located in mitochondrion) [high throughput direct assay: PMID 18614015]